MNXR120446: reaction in the MetaNetX namespace

Reaction: 8-O-methyl-5,10-dihydroxy-fusarubinaldehdye + NADP(+) + H2O = 8-O-methyl-5-hydroxy-fusarubinaldehyde + H(+) + O2 + NADPH
Mass and charge balanced.
Compounds:
- 8-O-methyl-5,10-dihydroxy-fusarubinaldehdye (MNXM164397; metacycM:CPD-18185), C16H16O7, charge 0, SMILES COC1=CC(OC)=C(O)C2=C1C(O)=C(C=O)C(CC(C)=O)=C2O
- NADP(+) (MNXM5; chebi:58349), C21H25N7O17P3, charge -3, SMILES NC(=O)C1=CC=C[N+]([C@@H]2O[C@H](COP(=O)([O-])OP(=O)([O-])OC[C@H]3O[C@@H](N4C=NC5=C4N=CN=C5N)[C@H](OP(=O)([O-])[O-])[C@@H]3O)[C@@H](O)[C@H]2O)=C1
- H2O (WATER; mnx:WATER), H2O, charge 0, SMILES [H]O[H]
- 8-O-methyl-5-hydroxy-fusarubinaldehyde (MNXM164398; metacycM:CPD-18184), C16H16O6, charge 0, SMILES COC1=CC(OC)=C(O)C2=C1C(O)=C(C=O)C(CC(C)=O)=C2
- H(+) (MNXM1; mnx:PROTON), H, charge 1, SMILES [H+]
- O2 (MNXM735438; chebi:15379), O2, charge 0, SMILES O=O
- NADPH (MNXM738702; chebi:57783), C21H26N7O17P3, charge -4, SMILES NC(=O)C1=CN([C@@H]2O[C@H](COP(=O)([O-])OP(=O)([O-])OC[C@H]3O[C@@H](N4C=NC5=C4N=CN=C5N)[C@H](OP(=O)([O-])[O-])[C@@H]3O)[C@@H](O)[C@H]2O)C=CC1
EC numbers: 1.14.13

The same reaction in each source database:
- MetaCyc RXN-16860: 8-O-methyl-5-hydroxy-fusarubinaldehyde + NADPH + H+ + dioxygen => 8-O-methyl-5,10-dihydroxy-fusarubinaldehdye + NADP+ + H2O
- ModelSEED rxn48043: NADPH + O2 + H+ + 8-O-methyl-5-hydroxy-fusarubinaldehyde = H2O + NADP + 8-O-methyl-5,10-dihydroxy-fusarubinaldehdye
